Organism: Trimeresurus stejnegeri
EC: 3.1.1.4
Specific function: Snake venom phospholipase A2 (PLA2) that shows a moderate inhibition of ADP-induced human platelet aggregation when tested on platelet rich plasma. Exhibits moderate hydrolytic activities and prefers the anionic micelles (dPPC with deoxycholate) to the zwitterionic micelles (dPPC with Triton X-100). PLA2 catalyzes the calcium-dependent hydrolysis of the 2-acyl groups in 3-sn-phosphoglycerides.
Domains: Phospholip_A2_1 (PF00068)

Associated metabolites
Triton X-100

Gene Ontology
Biological process: phospholipid metabolic process; lipid catabolic process; arachidonic acid secretion
Cellular component: extracellular region
Molecular function: calcium ion binding; phospholipase A2 activity; toxin activity; phospholipase A2 activity (consuming 1,2-dipalmitoylphosphatidylcholine); phospholipase A2 activity consuming 1,2-dioleoylphosphatidylethanolamine)

References
PMID 12959640

Protein: Acidic phospholipase A2 CTs-A3 (UniProt Q6H3C6, HMDBP14599); also called svPLA2, Phosphatidylcholine 2-acylhydrolase